Knockdown of USP8 inhibits prostate cancer cell growth, proliferation, and metastasis and promotes docetaxel’s activity by suppressing the NF-kB signaling pathway
Knockdown of USP8 inhibits prostate cancer cell growth, proliferation, and metastasis and promotes docetaxel’s activity by suppressing the NF-kB signaling pathway. Md. Tariqul Islam, et al. Front Oncol. 2022;12:923270. PMC9632420, F7

Role of USP8 in prostate cancer. USP8 stabilizes both EGFR and PI3K, which leads to elevation in the expression of IKKα. The elevated IKKα phosphorylates IkBα and dissociates p65 from IkBα and is translocated into the nucleus acting as a transcription factor that activates the NF-kB signaling pathway, thereby increasing prostate cancer cell growth and survival as well as prostate cancer cell migration and invasion by increasing N-cadherin and decreasing E-cadherin, and suppressing prostate cancer cell apoptosis by decreasing cleaved caspase 3 and cleaved caspase 9.

Possible Homo sapiens genes, matched automatically to the figure's text: EGFR, USP8, CDH1, CDH2
